Gamma-glutamyltransferase
Organism: Homo sapiens
Source: UniProt family, family

Members (9):
- GGT1, GGT2P, GGT3P, GGT5, GGT6, GGT7, GGTLC1, GGTLC2, GGTLC3